MRPL42 (Homo sapiens): relations recorded in Comparative Toxicogenomics Database
Pathway Commons computed the links between genes from records about chemicals. Many just mean that two genes share a chemical or a treatment in the cited papers.

MRPL42 has its state changed by AQP7 [PMID 11972053, 32406909]; AQP9 [PMID 11972053, 19341753, 32406909]; AS3MT [PMID 28537708, 32406909]; CTSL [PMID 23968587, 32406909]; GSTO1 [PMID 16930657, 32406909]; PNP [PMID 12928150, 19248796, 32406909]; SLCO1B1 [PMID 16479312, 32406909].
MRPL42 is affected by 2-methylcholine [PMID 21179406]; Arsenic Trioxide [PMID 20458559]; CGP 52608 [PMID 28238834]; acrolein [PMID 32699268]; aflatoxin B1 [PMID 27153756]; all-trans-retinoic acid [PMID 21934132, 33167477]; alpha-pinene [PMID 32699268]; arsenite(3-) [PMID 32406909]; atrazine [PMID 22378314]; bisphenol A [PMID 29275510, 30816183, 32528016, 33221593, 34947998]; cobalt dichloride [PMID 19320972]; cylindrospermopsin [PMID 24921660]; dicrotophos [PMID 28302478]; disodium selenite [PMID 18175754]; hydrogen peroxide [PMID 20044591]; methyl methanesulfonate [PMID 23649840]; ozone [PMID 32699268, 35430440]; paracetamol [PMID 31059760]; perfluorooctanoic acid [PMID 26879310]; ribonucleotide; temozolomide [PMID 31758290]; tunicamycin [PMID 22378314]; valproic acid [PMID 23179753, 25979313, 27188386]; volatile organic compound [PMID 32699268].
MRPL42 is in a complex with G3BP1; RORA.